Timosaponin A-III
KEGG compound C17075

[Properties]
Formula: C39H64O13
Exact mass: 740.4347
Mol weight: 740.9177

[Cross-references]
PubChem: 96023553
ChEBI: 67888
NIKKAJI: J55.534G
